Pathway: N(7)-methylguanine-tRNA biosynthesis
Organism: Pseudomonas syringae pv. syringae (strain B728a)

Class: tRNA modification

Member: tRNA (guanine-N(7)-)-methyltransferase, gene trmB (Psyr_4739), UniProt Q4ZM56, EC 2.1.1.33
  guanosine(46) in tRNA + S-adenosyl-L-methionine = N(7)-methylguanosine(46) in tRNA + S-adenosyl-L-homocysteine [RHEA:42708]
  Evidence for the pathway: by sequence model
